A lipid-related gene of Arabidopsis thaliana (LIPID MAPS Proteome Database).

GO function: 3'(2'),5'-bisphosphate nucleotidase activity (IEA)
GO process: phosphatidylinositol phosphorylation (IEA); sulfur compound metabolic process (IEA)
Domains: 3(2),5 -bisphosphate nucleotidase HAL2; Inositol_monophosphatase

Name of this entry: AT5G63990, putative SAL3 phosphatase (Arabidopsis thaliana).